microRNA: mmu-miR-323-3p
Species: Mus musculus
Database: miRTarBase
Content: experimentally tested microRNA to target interactions; genes are those of the organism named

Repressed targets with strong evidence (1):
- Eed (embryonic ectoderm development): ChIP-seq, Luciferase reporter assay, qRT-PCR, Western blot (site GUCUGUAAAAUAGAAGUAAUGUA, GUCUGUAAAAUAGAAGUUUAGUA); PMID 23821546

Weak evidence from HITS-CLIP, PMID 21258322 (3):
Azi2, Tyw1, Kctd12

Weak evidence from HITS-CLIP, PMID 23142080 (2):
- Ehf (ets homologous factor)
- Maml3 (mastermind like transcriptional coactivator 3)

Weak evidence from HITS-CLIP, PMID 25083871 (14):
- Atf7 (activating transcription factor 7)
- Rc3h2 (ring finger and CCCH-type zinc finger domains 2)
- Twist2 (twist basic helix-loop-helix transcription factor 2)
- Ccser1 (coiled-coil serine rich 1)
- Fzd3 (frizzled class receptor 3)
- 2510002D24Rik (RIKEN cDNA 2510002D24 gene)
- Atp8b1 (ATPase, class I, type 8B, member 1)
- Iars2 (isoleucine-tRNA synthetase 2, mitochondrial)
- Usp6nl (USP6 N-terminal like)
- Pira1 (paired-Ig-like receptor A1)
- Taf3 (TATA-box binding protein associated factor 3)
- Pira2 (paired-Ig-like receptor A2)
- Dstyk (dual serine/threonine and tyrosine protein kinase)
- Kcnj2 (potassium inwardly-rectifying channel, subfamily J, member 2)
